Candidate Homo sapiens genes, from OCR of the figure and alias matching: TNF, NFKB1, NFKB2, REL, RELA, RELB

Caption: Schematic of the hypothesis that TNF-α increases BCSCs through up-regulation of TAZ expression via the non-canonical NF-κB pathway. TNF-α induces expression of p100 and activates p100 processing into p52 by IKKα and the proteasome. p52 subsequently binds to a p52 binding site within the TAZ promoter, subsequently up-regulating the latter’s transcription. TAZ in turn promotes BCSCs in human breast cancer cell lines.
Paper: TNF-α increases breast cancer stem-like cells through up-regulating TAZ expression via the non-canonical NF-κB pathway. Wenjing Liu, et al. Sci Rep. 2020;10:1804. PMC7000832, F6
Pathway figure: The hypothesis that TNFA increases BCSCs through up-regulation of TAZ expression via the non-canonical NFKB pathway
